Automatic matches of the figure's words to Homo sapiens gene names (unchecked): IFNA8, IFNA10, IFNA16, IFNA17, IFNA6, IFNA2, JAK3, SOCS3, IFNA7, JAK2, IFNA21, IFNA1, MYD88, IRAK2, IRAK4

Caption: Interaction between MyD88 and JAK-STAT pathway, linked to IFN-α; this interaction is mediated by suppressors of cytokine signalling 3, SOCS family proteins which are part of a classical negative feedback system regulating cytokine signal transduction.
Paper: Innate Immune Response to Tick-Borne Pathogens: Cellular and Molecular Mechanisms Induced in the Hosts. Alessandra Torina, et al. Int J Mol Sci. 2020 Aug;21(15):5437. PMC7432002, Figure 4
Pathway figure: Interaction between MyD88 and JAK-STAT pathway, linked to IFNA; this interaction is mediated by suppressors of cytokine signalling 3, SOCS family proteins which are part of a classical negative feedback system regulating cytokine signal transduction
